BOP1: pathway-derived functional interactions
Reactome functional interaction network. Organism: Homo sapiens.

- BOP1 acts on [activation, same complex, shared input] PELP1, SENP3, TEX10, WDR18.
- BOP1 acts on [activation] BMS1, DCAF13, DDX47, DDX49, DDX52, DHX37, EMG1, FBL, FCF1, HEATR1, IMP3, IMP4, KRR1, MPHOSPH10, NOC4L, NOL11, NOL6, NOP14, NOP56, NOP58, PDCD11, PWP2, RCL1, RPS14, RPS2, RPS6, RPS7, RPS9, RRP36, RRP7A, RRP9, SNU13, TBL3, UTP11, UTP14A, UTP15, UTP18, UTP20, UTP25, UTP3, UTP4, UTP6, WDR3, WDR36, WDR43, WDR46, WDR75.
- BOP1 is functionally linked, without direction, to [same complex, shared input] LAS1L, NOL9, PES1, WDR12.
- BOP1 is functionally linked, without direction, to [same reaction] DDX21, EBNA1BP2, EXOSC10, GNL3, NOL12, RBM28, RRP1, XRN2.